Pathway figure: A model for inflammation-induced reprogramming of immature myeloid cells into M-LECP
Paper: Novel role of immature myeloid cells in formation of new lymphatic vessels associated with inflammation and tumors. Sophia Ran, et al. J Leukoc Biol. 2017 Aug;102(2):253-263. PMC5505745, F1
Automatic matches of the figure's words to Homo sapiens gene names (unchecked): FLT4, CSF2RA, VEGFC, ITGAM, LYVE1, PDPN

Caption: Inflammatory stimuli reach the BM, where they activate the NF-κB pathway in HSCs/hematopoietic progenitors and immature myeloid cells. NF-κB activation could be mediated by TLR4 or endothelial receptors if they are already expressed in myeloid cells. (1) Activation of the NF-κB pathway leads to simultaneous up-regulation of VEGFR-3 and its ligand VEGF-C. (2) Coexpression of VEGF-C and VEGFR-3 creates an autocrine loop leading to up-regulation of lymphatic-specific genes. Prolymphatic reprogramming generates M-LECPs, which coexpress monocytic (e.g., CD11b) and lymphatic-specific (e.g., Lyve-1 and PDPN) markers that are normally segregated to distinct cell lineages. (3) Under chronic inflammatory conditions or cancer, BM-generated M-LECPs are mobilized to peripheral blood. (4) Circulating M-LECPs are recruited to inflamed sites and tumors and either integrate into pre-existing lymphatic vessels (4a) or initiate de novo formation of new lymphatic vasculature (i.e., lympho-vasculogenesis; 4b). (5) M-LECP integration might be necessary to induce sprouting of existing vessels that otherwise might be resistant to undergo remodeling.
